# SERPINA12
Organism: Homo sapiens

Complexes listed under this subunit:
1. SERPINA12 x2 [PDB; PDB:5ei0, PDB:4y40, PDB:4if8, PDB:4y3k]